SynGO synapse annotation of Rps6ka4
Organism: Mus musculus
Type: Gene Ontology causal activity model
Rationale: The protein co-purifies with post-synaptic densities in a purification scheme starting from juvenile mouse hippocampus, and is identified by mass spectrometry. - The protein is listed in Sup.Table S12 tab "other fractions". 19/09/2018 Pim - Protein mentioned on row 2369 of Suppl.Table.12. Experimental description: "juvenile mouse hippocampus"
Gene products: Rps6ka4

Annotated activities:
1. activity of Rps6ka4 [PMID 25211037]
   occurs in: synapse (part of hippocampal formation) [PMID 25211037]